Reaction: C40 Medium chain length acetylthio Polyhydroxyalkanoate (MNXM1092045) + CoA (MNXM727276) = Pre existent Polyhydroxyalkanoate granule (MNXM1092425) + 3 Hydroxy 4 acetylthiobutanyl CoA (MNXM1092434)
Not balanced or not checked.
Compounds:
- C40 Medium chain length acetylthio Polyhydroxyalkanoate (MNXM1092045; biggM:C40atPHA)
- CoA (MNXM727276; chebi:57287), C21H32N7O16P3S, charge -4, SMILES CC(C)(COP(=O)([O-])OP(=O)([O-])OC[C@H]1O[C@@H](N2C=NC3=C2N=CN=C3N)[C@H](O)[C@@H]1OP(=O)([O-])[O-])[C@@H](O)C(=O)NCCC(=O)NCCS
- Pre existent Polyhydroxyalkanoate granule (MNXM1092425; biggM:PHAg)
- 3 Hydroxy 4 acetylthiobutanyl CoA (MNXM1092434; biggM:R_3h4atbcoa)

The same reaction in each source database:
- BiGG: Coenzyme A + C40 Medium chain length acetylthio Polyhydroxyalkanoate = Pre existent Polyhydroxyalkanoate granule + 3 Hydroxy 4 acetylthiobutanyl CoA

Names: Poly 3 hydroxyalkanoate polymerase R 3 Hydroxyacetylthiobutanoyl CoA

Source identifiers: BiGG PHAPCT40
MetaNetX MNXR160628
